A compound

[Properties]
- Formula: C15H16O9
- Exact mass: 340.0794
- Mol weight: 340.28

[Classification]
- Phytochemical compounds > Phenylpropanoids > Coumarins > Coumarins
- Glycosides > O-glycosides > Coumarin glycosides

Name of this compound: Cichoriin
KEGG compound C09206

[Cross-references]
- CAS: 531-58-8
- PubChem: 11397
- KNApSAcK: C00002458
- NIKKAJI: J6.980I
